The Sheddase (Sheddase) Family (TC 8.A.77)

Transporter Classification Database family. Class 8: Accessory Factors Involved in Transport; subclass 8.A: Auxiliary transport proteins. Superfamily: Protease Inhibitor-like (PI-l) Superfamily. 13 transport systems.

8.A.77.1.1  ADAM11 of 769 aas and 2 TMSs, N- and C-terminal. Probable ligand for integrin in the brain. This is a non catalytic metalloprotease-like protein. ADAM11 is essential for proper localization of Kv1.1 and Kv1.2 K+ channel subunit complexes to the distal tubule plasma membrane. It is the first Kv1 interacting protein to be discovered (Kole et al. 2015). It has four domains recognized by CDD: Pep-M12B - Proopep - ZnMc/Reprolysin - Disintegrin.
Example: ADAM11 of Homo sapiens
Protein: ADAM11 (O75078) - Disintegrin and metalloproteinase domain-containing protein 11 - Homo sapiens (Human) - 2 TMS - Membrane / Single-pass type I membrane protein

8.A.77.1.2  Disintegrin, a metaloprotease (sheddase) of 824 aas and 2 TMSs near the protein's N- and C-termini. Sheds many membrane-bound proteins, especially receptors, with a preference for acidic amino acids at the P1' position. Cleaves membrane proteins and modifies their activities while releasing the proteotytic products into the external medium (Pupovac and Sluyter 2016).
Example: Disintegrin of Homo sapiens
Protein: ADAM17 (P78536) - Disintegrin and metalloproteinase domain-containing protein 17 - Homo sapiens (Human) - 1 TMS - Membrane / Single-pass type I membrane protein
Structures: 1BKC, 1ZXC, 2A8H, 2DDF, 2FV5, 2FV9, 2I47, 2M2F, 2OI0, 3B92, 3CKI, 3E8R, 3EDZ, 3EWJ, 3G42, 3KMC, 3KME, 3L0T, 3L0V, 3LE9, 3LEA, 3LGP, 3O64

8.A.77.1.3  Metalloproteinase of 775 aas and 2 TMSs, N- and C-terminal, Adam28. Epididymal metalloproteinase-like, disintegrin-like, and cysteine-rich protein II. May function in ectodomain shedding of lymphocyte surface target proteins such as FASL and CD40L. May also be involved in sperm maturation (Jowett et al. 2012).
Example: Adam28 of Homo sapiens
Protein: ADAM28 (Q9UKQ2) - Disintegrin and metalloproteinase domain-containing protein 28 - Homo sapiens (Human) - 1 TMS - Secreted

8.A.77.1.4  Adam10 of 748 aas and 2 TMSs, an N- and a C-terminal TMS (Prox et al. 2012). Both ADAM10 and ADAM17 shed CD16b (Guo et al. 2012) and CD23 (Mathews et al. 2010). By destroying cell-cell contacts through cleavage of cadherins, the metalloproteinase ADAM10 (a disintegrin and metalloproteinase 10) critically contributes to α-toxin-dependent pathology of experimental S. aureus infections in mice. ADAM10 is a receptor for α-toxin (von Hoven et al. 2016; Virreira Winter et al. 2016). ADAM10 is docked to junctions by its transmembrane partner Tspan33, whose cytoplasmic C-terminus binds to the WW domain of PLEKHA7 in the presence of PDZD11. ADAM10 is locked at junctions through binding of its cytoplasmic C-terminus to afadin. Junctionally clustered ADAM10 supports the efficient formation of stable toxin pores. Instead, disruption of the PLEKHA7-PDZD11 complex inhibits ADAM10 and toxin junctional clustering. This promotes toxin pore removal from the cell surface through an actin- and macropinocytosis-dependent process, resulting in cell recovery from initial injury and survival (Shah et al. 2018).
Example: Adam10 of Homo sapiens
Protein: ADAM10 (O14672) - Disintegrin and metalloproteinase domain-containing protein 10 - Homo sapiens (Human) - 1 TMS - Cell membrane / Single-pass type I membrane protein
Structures: 6BDZ, 6BE6

8.A.77.1.5  ADAM12 of 909 aas and 2 TMSs, N- and C-terminal. Involved in procession amyloid-beta (TC#1.C.50) (Malinin et al. 2005). Also involved in skeletal muscle regeneration, specifically at the onset of cell fusion, and in macrophage-derived giant cells (MGC) and osteoclast formation from mononuclear precursors. It is a four-leafed clover: the excised prodomain remains bound to the mature enzyme (Wewer et al. 2006).
Example: ADAM12 of Homo sapiens
Protein: ADAM12 (O43184) - Disintegrin and metalloproteinase domain-containing protein 12 - Homo sapiens (Human) - 1 TMS - Secreted

8.A.77.1.6  Ats1 or ADAMTS1 of 967 aas. A disintegrin and metalloprotease with thrombospondin motifs 1. Cleaves aggrecan, a cartilage proteoglycan, and may be involved in its turnover. Has angiogenic inhibitory activity that may be associated with various inflammatory processes as well as development of cancer cachexia (Vázquez et al. 1999).
Example: Ats1 of Homo sapiens
Protein: ADAMTS1 (Q9UHI8) - A disintegrin and metalloproteinase with thrombospondin motifs 1 - Homo sapiens (Human) - 1 TMS - Secreted
Structures: 2JIH, 2V4B, 3Q2G, 3Q2H

8.A.77.1.7  A disintegrin and metalloproteinase with thrombospondin motifs 4, ADAMTS4, of 837 aas and 2 TMSs, one N-terminal, and one near the C-terminus. Cleaves aggrecan, a cartilage proteoglycan. May play a role in the destruction of aggrecan in arthritic diseases. Could also be a critical factor in the exacerbation of neurodegeneration in Alzheimer disease. Its synthesis is regulated by Aqp1 (TC# 1.A.8.8.1).
Example: ADAMTS4 of Homo sapiens
Protein: ADAMTS4 (O75173) - A disintegrin and metalloproteinase with thrombospondin motifs 4 - Homo sapiens (Human) - 2 TMS - Secreted
Structures: 2RJP, 3B2Z, 4WK7, 4WKE, 4WKI

8.A.77.1.8  Papilin isoform X5 of 3072 aas. This large protein contains three domains that with filters, has an N-terminal domain that hits proteases of TC family 8.A.77 with a minimal e-value of e-51, a large domain in the C-terminal half of the protein that hits proteases of TC family 8.A.13 with a minimal e-value of e-20, and a small C-terminal domain that hits protein of TC family 8.A.23 with a minimal e-value of e-13. Numerous papilins come up in BLAST searches using 1.B.89.1.1 (an outer membrane porin from Actinobacteria) with low scores. between residues 1762 and 2518, there are about 12 repeats of ~60 aas. They are homologous to the amyloid A4 protein (TC# 1.C.50.1.1).
Protein: XP_021194905 - XP_021194905.1 papilin isoform X5 - Helicoverpa armigera - 1 TMS

8.A.77.1.10  Disintegrin and metalloproteinase domain-containing protein 15, ADAM15 or MDC15, a member of the of 863 aas and 2 TMSs, one N-terminal and the other near the C-terminus of the protein. It is an active metalloproteinase with gelatinolytic and collagenolytic activity, and it plays a role in the wound healing process. It mediates both heterotypic intraepithelial cell/T-cell interactions and homotypic T-cell aggregation. It also inhibits beta-1 integrin-mediated cell adhesion and migration of airway smooth muscle cells (Martin et al. 2002; Charrier et al. 2005; Böhm et al. 2005). Membrane proteins regulated by ADAM15 have been identified using SUSPECS proteomics (Böhm et al. 2005). Membrane proteins regulated by ADAM15 have been identified using SUSPECS proteomics (Calligaris et al. 2023).
Substrates: protein
Protein: ADAM15 (Q13444) - Disintegrin and metalloproteinase domain-containing protein 15 - Homo sapiens (Human) - 2 TMS - Endomembrane system / Single-pass type I membrane protein

8.A.77.2.1  Metalopeptidase (sheddase), Meprin A, MEP1B of 701 aas and 2 TMSs, N- and C-terminal. It has three domains, N-terminal: ZnMc metal protease; Middle: MAM extracellular receptor domain, and C-terminal: MATH domain (see CDD). Proteolyzed and sheds many membrane-bound proteins. Shows a preference for acidic amino acids at the P1' position. Cleaves membrane proteins and modifies their activities while releasing the proteotytic products into the external medium (Pupovac and Sluyter 2016).
Example: Meprin A of Homo sapiens
Protein: MEP1B (Q16820) - Meprin A subunit beta - Homo sapiens (Human) - 1 TMS - Cell membrane / Single-pass type I membrane protein
Structures: 4GWM, 4GWN

8.A.77.2.2  Astacin-like metalloprotease precursor of 261 aas; corresponds to the N-terminal domain of 8.A.77.2.1.
Example: Metalloprotease of Takifugu rubripes (Japanese pufferfish) (Fugu rubripes)
Protein: fgc6ast1 (Q14TH3) - Metalloendopeptidase - Takifugu rubripes (Japanese pufferfish)

8.A.77.2.3  Uncharacterized protein LOC67715 isoform 2 precursor of 269 aas. The anti-aging protein (TC# 8.A.77.2.3) contributes to proton-induced aging via the NCX1-pathway (Osanai et al. 2018). .
Example: Eukaryota Metazoa UP of Mus musculus
Protein: NP_080609.2 - uncharacterized protein LOC67715 isoform 2 precursor - Mus musculus - 1 TMS

8.A.77.3.1  Bowman-Birk type proteinase inhibitor DE-3 of 76 aas. It is a serine protease inhibitor.
Example: Eukaryota Viridiplantae DE-3 of Macrotyloma axillare
Protein: P01057 - Bowman-Birk type proteinase inhibitor DE-3 - Macrotyloma axillare (Perennial horse gram) (Dolichos axillaris)